Pathway figure: Model illustrating how Hippo pathway regulates JNK-dependent cell invasion
Paper: Hippo signaling promotes JNK-dependent cell migration. Xianjue Ma, et al. Proc Natl Acad Sci U S A. 2017 Feb 21;114(8):1934-1939. PMC5338425, SF11
Possible Homo sapiens genes, matched automatically to the figure's text: GFER, GJB2, LATS1, HDAC8, LAS1L, MAPK8, MAPK9, MAPK10, YAP1, MMP1, ACTA1, ACTA2, ACTB, ACTC1, ACTG1, ACTG2, MYC

Caption: A model illustrating how Hippo pathway regulates JNK-dependent cell invasion.
